Rifamycin (cpd08835) in ModelSEED biochemistry

formula C37H46NO12, charge -1, mass 696.0; SMILES CO[C@H]1/C=C/O[C@@]2(C)Oc3c(C)c([O-])c4c(O)c(cc(O)c4c3C2=O)NC(=O)/C(C)=C\C=C\[C@H](C)[C@H](O)[C@@H](C)[C@@H](O)[C@@H](C)[C@H](OC(C)=O)[C@@H]1C; InChIKey HJYYPODYNSCCOU-ODRIEIDWSA-M

Synonyms: (2S,12Z,14E,16S,17S,18R,19R,20R,21S,22R,23S,24E)-21-(acetyloxy)-6,9,17,19-tetrahydroxy-23-methoxy-2,4,12,16,18,20,22-heptamethyl-1,11-dioxo-1,2-dihydro-2,7-(epoxypentadeca[1,11,13]trienoimino)naphtho[2,1-b]furan-5-olate; Rifamycin SV; rifamycin SV; rifocin

KEGG C12044; MetaCyc CPD-10236; ChEBI 84571

Formed in:
- 27-O-Demethyl-rifamycin SV <=> Rifamycin (rxn04805, EC 2.1.1.-)
- H2O [inside] + ATP [inside] + Rifamycin [inside] => ADP [inside] + Phosphate [inside] + H+ [inside] + Rifamycin [outside] (rxn18701, EC 3.6.3.44)
- S-Adenosyl-L-methionine + 27-O-Demethyl-rifamycin SV <=> S-Adenosyl-homocysteine + H+ + Rifamycin (rxn39785, EC 2.1.1.315)
Consumed in:
- Rifamycin => Rifamycin B (rxn04452)
- Rifamycin => H+ + Rifamycin S (rxn04806)
- NADPH + 2 H+ + Rifamycin + FADH2-C4alpha-hydroperoxide <=> H2O + NADP + FADH2 + rifamycin SV hemiaminal (rxn54512)
- NADPH + O2 + H+ + Rifamycin => H2O + NADP + rifamycin SV ortho-naphthoquinone carboxamide (rxn54524)
- NADH + O2 + H+ + Rifamycin => H2O + NAD + rifamycin SV ortho-naphthoquinone carboxamide (rxn54527)
- NADH + 2 H+ + Rifamycin + FADH2-C4alpha-hydroperoxide <=> H2O + NAD + FADH2 + rifamycin SV hemiaminal (rxn54528)
- O2 + H+ + Rifamycin => H2O2 + Rifamycin S (rxn60700)